hsa-miR-506-5p
Type: microRNA
Organism: Homo sapiens
Identifier: URS000051D911_9606

Targets:
- hsa-miR-506-5p (microRNA) represses the expression of SPHK1 by post transcriptional regulation. PMID 26549227